Possible Homo sapiens genes, matched automatically to the figure's text: APC, DKK1, CTNNB1, MIR1246, NR3C2

Caption: miRNAs targeting different components of the WNT signaling pathway to promote tumorigenicity. The pro-oncogenic miRNAs like miR-92a, miR-217, miR-766, miR-1246, and miR-142 act on various levels of the WNT pathway to promote tumorigenicity. More commonly, these miRNAs negatively regulate the components of the destruction complex and WNT antagonists and promote WNT ligand production, thereby enabling the WNT signaling pathway
Paper: miRNA on the Battlefield of Cancer: Significance in Cancer Stem Cells, WNT Pathway, and Treatment. Lekha Bhagtaney, et al. Cancers (Basel). 2024 Mar;16(5). PMC10931375, F5
Pathway figure: miRNAs targeting different components of the WNT signaling pathway to promote tumorigenicity
